ZXDB: pathway-derived functional interactions
Reactome functional interaction network. Organism: Homo sapiens.

- ZXDB is acted on by [expression control] JUND.